RUNX2: pathway-derived functional interactions
Reactome functional interaction network. Organism: Homo sapiens.

RUNX2 acts on [activation, same complex, shared input] HDAC3, YAP1, ZNF521.
RUNX2 acts on [catalysis, shared input] RPS27A, UBA52, UBB, UBC.
RUNX2 acts on and is inhibited (-) by [activation, inhibition] NR3C1, PPARGC1B.
RUNX2 inhibits (-) [inhibition, same complex, same reaction, shared input] RB1.
RUNX2 inhibits (-) [inhibition, same complex, shared input] MAF, WWTR1.
RUNX2 inhibits (-) and is acted on by [activation, inhibition] DLX5.
RUNX2 is acted on by [activation, catalysis] MAPK1, MAPK3.
RUNX2 is acted on by [activation] ABL1, BMP2.
RUNX2 is acted on by [catalysis] ADRM1, AKT1, CCNB1, CCND1, CDK1, CDK4, PPM1D, PSMA1, PSMA2, PSMA3, PSMA4, PSMA5, PSMA6, PSMA7, PSMB1, PSMB2, PSMB3, PSMB4, PSMB5, PSMB6, PSMB7, PSMC1, PSMC2, PSMC3, PSMC4, PSMC5, PSMC6, PSMD1, PSMD11, PSMD12, PSMD13, PSMD14, PSMD2, PSMD3, PSMD6, PSMD7, PSMD8, SEM1.
RUNX2 is functionally linked, without direction, to [same complex, same reaction, shared input] AR, CBFB, STAT1, TWIST1.
RUNX2 is functionally linked, without direction, to [same complex, shared input] CUL1, GLI2, GLI3, GSK3B, HAND2, HDAC4, HDAC6, HES1, HEY1, HEY2, HIVEP3, RBM14, RBX1, SATB2, SKP1, SKP2, SMAD1, SMAD3, SMAD4, SMURF1, SOX9, SP7, STUB1, TWIST2, WWP1.
RUNX2 is functionally linked, without direction, to [same reaction] ESR1, MSX2, NKX3-2, PPARGC1A, RUNX1.
RUNX2 is inhibited by (-) [inhibition] ESRRA.